Pathway: L-leucine biosynthesis
Organism: Methylobacterium radiotolerans (strain ATCC 27329 / DSM 1819 / JCM 2831 / NBRC 15690 / NCIMB 10815 / 0-1)

Class: Amino-acid biosynthesis

Sub-pathway: L-leucine from 3-methyl-2-oxobutanoate
Step 2 of 4: 3-isopropylmalate dehydratase large subunit, gene leuC (Mrad2831_0764), UniProt B1LXK9, EC 4.2.1.33
  (2R,3S)-3-isopropylmalate = (2S)-2-isopropylmalate [RHEA:32287]
  Cofactors: [4Fe-4S] cluster
  Evidence for the pathway: by sequence model
Step 2 of 4: 3-isopropylmalate dehydratase small subunit, gene leuD (Mrad2831_0963), UniProt B1LZS5, EC 4.2.1.33
  (2R,3S)-3-isopropylmalate = (2S)-2-isopropylmalate [RHEA:32287]
  Function: Catalyzes the isomerization between 2-isopropylmalate and 3-isopropylmalate, via the formation of 2-isopropylmaleate.
  Evidence for the pathway: by sequence model
